Automatic matches of the figure's words to Homo sapiens gene names (unchecked): CPA1, MAPK8, MAPK9, MAPK10

Caption: Schematic summary of mechanisms underlying prolonged A1R activation-induced sortilin upregulation and α-synuclein accumulation in dopaminergic neurons.Prolonged A1R activation induced by CPA administration dramatically increased sortilin expression via the JNK/c-JUN pathway. Subse-quently, sortilin bound to α-synuclein protein to aggravate its accumulation in dopaminergic neurons. Substantial accumulation of α-synuclein disturbs its transport by sortilin to the lysosome for degradation or to the plasma membrane for exocytosis by vesicular traf-ficking, which in turn accelerates cellular accumulation of α-synuclein protein. Consequently, long-term A1R activation facilitated sortilin upregulation and α-synuclein accumulation to damage dopaminergic neurons, ultimately leading to host PD-like behavior. A1R: Adenosine A1 receptor; CPA: N6-cyclopentyladenosine; JNK: c-JUN N-terminal kinase; PD: Parkinson’s disease.
Paper: Long-term adenosine A1 receptor activation-induced sortilin expression promotes α-synuclein upregulation in dopaminergic neurons. Yun-Cheng Lv, et al. Neural Regen Res. 2020 Apr;15(4):712-723. PMC6975149, F5
Pathway figure: Long-term adenosine A1 receptor activation-induced sortilin expression promotes Alpha-synuclein upregulation in dopaminergic neurons
